Schematic diagram of the mevalonate pathway for cholesterol synthesis
Tumour macrophages as potential targets of bisphosphonates. Thea L Rogers, et al. J Transl Med. 2011;9:177-177. PMC3215187, F4

Schematic diagram of the mevalonate pathway for cholesterol synthesis. Nitrogen-containing bisphosphonates (N-BPs) inhibit farnesyl diphosphate (FPP) synthase, preventing synthesis of farnesyl diphosphate (FPP) and geranylgeranyl diphosphate (GGPP) required for the prenylation of a number of key proteins essential for cell survival. Inhibition of FPP synthase also causes the accumulation of isopentenyl diphosphate (IPP), which is incorporated into the cytotoxic metabolite ApppI (triphosphoric acid 1-adenosin-5'-yl ester 3-(3-methylbut-3-enyl) ester). Statins also act through this pathway by inhibition of HMG-CoA reductase.

Candidate Homo sapiens genes, from OCR of the figure and alias matching: MFAP1
